Complex: MIMP2-TIMP2, metalloproteinase inhibition complex
Organism: Homo sapiens
Complex Portal accession: CPX-11353
Also called: CLG4A-TIMP2 complex; Gelatinase A-TIMP2 complex
Assembly: Heterodimer

Regulates metalloproteinase activity at the extracellular matrix. TIMP2 regulates MMP2 activity through distinct interactions involving its N- and C-terminal domains. The N-terminal domain binds to the catalytic site of MMP2, inhibiting its enzymatic activity, while the C-terminal domain binds to the hemopexin domain of MMP2 within the cellular activation complex. These interactions are mutually exclusive; one TIMP2 molecule cannot simultaneously bind both the catalytic and hemopexin domains of MMP2. At higher concentrations, TIMP2 inhibits the activation of proMMP-2 (30-109) through two possible mechanisms: by binding to membrane type 1 matrix metalloproteinase (MT1-MMP) via its N-terminal domain and preventing cleavage of the prodomain, or by excess TIMP2 occupying the hemopexin domain of free proMMP2, thereby blocking its integration into the activation complex.

Properties: Complex formed through interaction between MMP2's C-terminal hemopexin domain and TIMP2's negatively charged C-terminal, so that both molecules maintain their proteolytic and inhibitory properties, respectively.

Gene Ontology: protease inhibitor complex (GO:0097179); negative regulation of metallopeptidase activity (GO:1905049)

Components:
1. zinc(2+) (CHEBI:29105), 2 copies
2. calcium(2+) (CHEBI:29108), 4 copies
3. MMP2 (72 kDa type IV collagenase, UniProt P08253), 1 copy
4. TIMP2 (Metalloproteinase inhibitor 2, UniProt P16035), 1 copy

PDB structures: 1GXD
hu.MAP: huMAP3_12692.1
Evidence: physical interaction evidence used in manual assertion (ECO:0000353); intact:EBI-1033540
References: PMID 9422744, PMID 12032297, PMID 2554304, PMID 12755684, PMID 1655733, PMID 21839835